MNXR159309: 2-lysophosphatidylcholine O-acyl transferase (18:1(9Z)/14:0)

Reaction: 1-18:1(9Z)-2-lysophosphatidylcholine + tetradecanoyl-CoA = Phosphatidylcholine(18:1(9Z)/14:0) + CoA
Not balanced or not checked.
Compounds:
- 1-18:1(9Z)-2-lysophosphatidylcholine (MNXM1091652; biggM:1agpc181)
- tetradecanoyl-CoA (MNXM1104283; chebi:57385), C35H58N7O17P3S, charge -4, SMILES CCCCCCCCCCCCCC(=O)SCCNC(=O)CCNC(=O)[C@H](O)C(C)(C)COP(=O)([O-])OP(=O)([O-])OC[C@H]1O[C@@H](N2C=NC3=C2N=CN=C3N)[C@H](O)[C@@H]1OP(=O)([O-])[O-]
- Phosphatidylcholine(18:1(9Z)/14:0) (MNXM1093762; biggM:pc1819Z140)
- CoA (MNXM727276; chebi:57287), C21H32N7O16P3S, charge -4, SMILES CC(C)(COP(=O)([O-])OP(=O)([O-])OC[C@H]1O[C@@H](N2C=NC3=C2N=CN=C3N)[C@H](O)[C@@H]1OP(=O)([O-])[O-])[C@@H](O)C(=O)NCCC(=O)NCCS

The same reaction in each source database:
- BiGG LPCAT_OLE_MYRS_sn2_c (2-lysophosphatidylcholine O-acyl transferase (18:1(9Z)/14:0)): Coenzyme A + Phosphatidylcholine(18:1(9Z)/14:0) = Tetradecanoyl-CoA (n-C14:0CoA) + 1-18:1(9Z)-2-lysophosphatidylcholine
